One subsystem of iCHOv1, a genome-scale metabolic model of Cricetulus griseus: 12 reactions and 15 genes.

1. 2 HydroxybutyrateNAD oxidoreductase, EC 1.1.1.27
   2 Hydroxybutyrate + Nicotinamide adenine dinucleotide ⇌ 2-Oxobutanoate + H+ + Nicotinamide adenine dinucleotide - reduced  (cytosol)
   Genes: Ldha or Ldhb or Uevld or Ldhd or LOC100770821 or LOC100751672
   Rhea 36371, 36372; KEGG R01000; MetaNetX MNXR139020

2. Acetoacetyl-CoA:acetate CoA-transferase, EC 6.2.1.16
   Acetoacetate + ATP + Coenzyme A → Acetoacetyl-CoA + AMP + Diphosphate  (cytosol)
   Genes: Aacs
   Rhea 16117, 16120; KEGG R01357; MetaNetX MNXR95136

3. Acetate-CoA ligase (ADP-forming), EC 6.2.1.13
   ATP + Coenzyme A + Propionate (n-C3:0) → ADP + Phosphate + Propanoyl-CoA  (cytosol)
   Genes: Acss2
   MetaNetX MNXR95221

4. 2-methylcitrate synthase, EC 2.3.3.5
   H2O + Oxaloacetate + Propanoyl-CoA → 2-Methylcitrate + Coenzyme A + H+  (cytosol)
   Rhea 23781, 23780; KEGG R00931; MetaNetX MNXR101417

5. Acetate-CoA ligase (AMP-forming), EC 6.2.1.17
   ATP + Coenzyme A + Propionate (n-C3:0) → AMP + Propanoyl-CoA + Diphosphate  (mitochondria)
   Genes: Acss1 or Acss3
   MetaNetX MNXR95222

6. Propanoyl-CoA:(acceptor) 2,3-oxidoreductase, EC 1.3.8.7
   Flavin adenine dinucleotide oxidized + Propanoyl-CoA → Flavin adenine dinucleotide reduced + Propenoyl-CoA  (mitochondria)
   Genes: Acad8 or Acad9 or Acads or Acadsb
   Rhea 31288, 31289; KEGG R00924; MetaNetX MNXR103101

7. 2 Oxobutanoate dehydrogenase
   2-Oxobutanoate + Coenzyme A + Nicotinamide adenine dinucleotide ⇌ CO2 + Nicotinamide adenine dinucleotide - reduced + Propanoyl-CoA  (mitochondria)
   Rhea 33226, 33225; MetaNetX MNXR102133

8. Acetyl-CoA synthase (propionate), EC 6.2.1.17
   ATP + Coenzyme A + Propionate (n-C3:0) → AMP + Propanoyl-CoA + Diphosphate  (cytosol)
   Genes: Acss2 or Aacs
   MetaNetX MNXR95222

9. Acetoacetate decarboxylation (irreversible), mitochondrial, EC 4.1.1.4
   Acetoacetate + H+ → Acetone + CO2  (mitochondria)
   Rhea 19729, 19731; KEGG R01366; MetaNetX MNXR95442

10. 2-methylisocitrate dehydratase, EC 4.2.1.99
   Cis-2-Methylaconitate + H2O ⇌ Methylisocitrate  (cytosol)
   Rhea 17943, 17944; KEGG R04425; MetaNetX MNXR101580

11. 3-hydroxypropanoate:NAD+ oxidoreductase beta-Alanine metabolism / Propanoate metabolism EC:1.1.1.59
   3-Hydroxypropanoate + Nicotinamide adenine dinucleotide → H+ + Malonate semialdehyde + Nicotinamide adenine dinucleotide - reduced  (mitochondria)
   Rhea 13357, 13358; KEGG R01608; MetaNetX MNXR94902

12. Methylmalonate-semialdehyde dehydrogenase (acylating), EC 1.2.1.18, 1.2.1.27
   Coenzyme A + Malonate semialdehyde + Nicotinamide adenine dinucleotide → Acetyl-CoA + CO2 + Nicotinamide adenine dinucleotide - reduced  (mitochondria)
   Genes: Aldh6a1
   Rhea 22994, 22993; KEGG R00705; MetaNetX MNXR101665

Genes: Ldha, Ldhb, Uevld, Ldhd, LOC100770821, LOC100751672, Aacs, Acss2, Acss1, Acss3, Aldh6a1, Acad8, Acad9, Acads, Acadsb

Subsystem: PROPANOATE METABOLISM